Itga10
Organism: Mus musculus

Ligands in cell-cell communication lists:
- Col2a1 (Collagen alpha-1(II) chain): listed by Cain 2020, ConnectomeDB2025, NicheNet v1, Skelly 2018; inferred from the human pair; PMID 9685391
- Clec11a (C-type lectin domain family 11 member A): listed by ConnectomeDB2025, LIANA mouse consensus; inferred from the human pair; PMID 30632962
- Col1a1 (Collagen alpha-1(I) chain): listed by NicheNet v1
- Itgb1 (Integrin beta-1): listed by NicheNet v1; predicted